Reaction: Pelargonidin (MNXM1369124) + 3 H(+) (MNXM1) + 2 NADPH (MNXM738702) = 2 NADP(+) (MNXM5) + afzelechin (MNXM740627)
Mass and charge balanced.

The same reaction in each source database:
- ModelSEED: 2 NADP + Afzelechin = 2 NADPH + 2 H+ + Pelargonidin

Names: anthocyanidin reductase; 1.3.1.77-RXN.c.metaexp.CPD-1962_NADP_NADPH_PELARGONIDIN-CMPD; AtANR; MtANR; flavan-3-ol:NAD(P)+ oxidoreductase; anthocyanidin reductase [(2R,3R)-flavan-3-ol-forming]
EC numbers: 1.3.1.77 (anthocyanidin reductase [(2R,3R)-flavan-3-ol-forming])
Source identifiers: ModelSEED rxn35648
MetaNetX MNXR181017
